Compound: 3-Hydroxy-1H-quinolin-4-one
KEGG compound C11503

Properties:
- Formula: C9H7NO2
- Exact mass: 161.0477
- Mol weight: 161.16

Reactions:
- 3-Hydroxy-1H-quinolin-4-one + Oxygen <=> Formylanthranilate + CO (R05719, EC 1.13.11.47)

Cross-references:
- PubChem: 13673
- ChEBI: 16569
- NIKKAJI: J794.308C
